APCS: innate immunity interactions
Curated in InnateDB. Organism: Homo sapiens.

Complex of 103 interactors (physical association). anti bait coimmunoprecipitation, peripheral blood, PMID 22278372
FCAR physically interacts with APCS (physical interaction). surface plasmon resonance, PMID 21383176
MBL2 interacts with APCS (physical association). enzyme linked immunosorbent assay, PMID 21106539